MNXR186912: cullin-RING-type E3 NEDD8 transferase

Reaction: S-NEDD8-yl-NEDD8-E2-L-cysteine + BCCP-monomers = 4 H(+) + an [L-cysteine desulfurase] + N6-monoubiquitinyl-[protein]-L-lysine
Mass and charge balanced.
EC numbers: 2.3.2.32 (cullin-RING-type E3 NEDD8 transferase)

The same reaction in each source database:
- ModelSEED rxn46509: BCCP-monomers + S-NEDD8-yl-NEDD8-E2-L-cysteine = L-Cysteine-Desulfurases + PROTEIN-N-UBIQUITYL-LYSINE
